Blood–brain barrier is severely damaged during ischemic stroke
Interactions Between Ferroptosis and Oxidative Stress in Ischemic Stroke. Daohang Liu, et al. Antioxidants (Basel). 2024 Nov;13(11). PMC11591163, F1

The blood–brain barrier is severely damaged during ischemic stroke. (1) After the resupply of blood and oxygen, ferrous ions are transported into the neuron nucleus with the assistance of membrane channel proteins such as TFR1, Steap3, and DMT1, where they are reduced to ferric ions. Then, the membrane is oxidized by hydroxyl radical · OH in the Fenton reaction in the presence of ferric ions. (2) Cerebral ischemia/reperfusion inhibits the activity of SLC7A11, reduces the transportation of cystine in neurons, and then reduces the synthesis of GSH. GPX4 could not reduce a large amount of lipid peroxides without sufficient substrate GSH, causing neuronal ferroptosis. (3) MVA pathways can act on GPX4 by regulating the maturation of selenocysteine tRNA, causing neuronal ferroptosis. Depletion of SQS competitively blocks neuronal ferroptosis

Automatic matches of the figure's words to Homo sapiens gene names (unchecked): SLC7A11, PSTK, MT-TA, STEAP3, GPX4, KLHL27, SQLE
